# sirtuin 3
Class: enzyme
Family: Histone deacetylases (HDACs)
Genes: human SIRT3; mouse Sirt3; rat Sirt3

Ligands:
SIRT3 activator 5329973 (allosteric modulator, activation; pKd 7.6; human)
compound 17 [PMID: 23570514] (inhibitor, inhibition; pIC50 8.5; human; PMID 23570514)